IDO1 (Homo sapiens): relations recorded in Comparative Toxicogenomics Database
Gene-to-gene relations here were derived automatically, often by joining two papers through a shared chemical. They need not mean that one gene acts on the other.

IDO1 controls production of neopterin.
IDO1 has its expression controlled by IFNG [PMID 32781018]; NOG [PMID 27188386].
IDO1 has its state changed by ABCB1 [PMID 15112361, 35906875]; ABCC2 [PMID 16834326, 29681089]; AGT [PMID 16834326, 29084084]; BDNF [PMID 16834326, 17172126]; CAV1 [PMID 16834326, 18296501]; CD28 [PMID 14607919, 16834326]; CPD [PMID 16834326, 21688280]; CPS1 [PMID 14718356, 16834326]; CSF1 [PMID 8193360, 16834326]; CSF1R [PMID 7884313, 16834326]; CSF2 [PMID 8193360, 16834326]; CYP2E1 [PMID 16834326, 18845238]; DDAH2 [PMID 16834326, 32135237]; EDN1 [PMID 11187978, 16834326]; ESR1 [PMID 16834326, 18296501]; F2 [PMID 8408661, 16834326, 22244921]; GCLM [PMID 12975258, 16834326]; HLA-DRB1 [PMID 16834326, 17075829]; HMOX1 [PMID 16834326, 20888885]; IFNG [PMID 10205001, 11161985, 11520904, 11529938, 11907163, 12244038 and 11 more]; IL1A [PMID 16834326, 16968468]; IL1B [PMID 7519435, 8903404, 8982730, 9312173, 9576743, 9698594 and 22 more]; IL4 [PMID 12115740, 16834326]; IL5 [PMID 16834326, 18206661]; INS [PMID 16373398, 16834326, 23504962, 28951307].
IDO1 has its state changed by KNG1 [PMID 10535458, 12672649, 16834326]; LEP [PMID 9312173, 16834326]; NOS1 [PMID 10206825, 10956627, 16834326, 17098364, 25766886]; NOS2 [PMID 8975779, 9288130, 9706149, 9743513, 10188978, 10450786 and 60 more]; NOS3 [PMID 10956627, 11740345, 12677255, 15207323, 15956360, 16344378 and 12 more]; NOX5 [PMID 16834326, 18556569]; NQO1 [PMID 16834326, 17490654]; PIK3CA [PMID 16834326, 25601987]; PPARG [PMID 16527820, 16834326]; PRKAA1 [PMID 16834326, 20580385]; PRL [PMID 16834326, 21688280]; PTGS2 [PMID 16834326, 21300668]; SLC22A1 [PMID 24947867, 35906875]; SLC7A7 [PMID 11544277, 16834326]; SLCO1A2 [PMID 24947867, 35906875]; SLCO1B1 [PMID 24947867, 35906875]; SLCO1B3 [PMID 24947867, 35906875]; SLCO2A1 [PMID 24947867, 35906875]; SLCO2B1 [PMID 24947867, 35906875]; SLCO5A1 [PMID 24947867, 35906875]; SOD1 [PMID 12489993, 16834326]; SOD2 [PMID 11929863, 16834326, 20110409, 23964924]; SRC [PMID 16834326, 18296501]; TNF [PMID 12723939, 16492401, 16754782, 16834326, 16968468, 17026986 and 7 more]; XDH [PMID 16834326, 20888885].
IDO1 is affected by 17beta-estradiol [PMID 36828454]; 2,2',4,4'-Tetrabromodiphenyl ether [PMID 31675489]; 2,3,7,8-tetrachlorodibenzodioxine [PMID 18694728, 20350561, 21131560, 23798565, 23999131, 27783115]; 2,4,6-tribromophenol [PMID 31675489]; 2,4-dibromophenyl 2,4,6-tribromophenyl ether [PMID 31675489]; 3',5'-cyclic AMP [PMID 32781018]; 3,3',5,5'-tetrabromobisphenol A [PMID 31675489, 35343813]; 5-aza-2'-deoxycytidine [PMID 23300844]; CH-223191 [PMID 32781018]; Delta(9)-tetrahydrocannabinol [PMID 19167098]; Indeno[1,2,3-cd]pyrene [PMID 35687267]; L-tryptophan [PMID 32781018]; Resveratrol [PMID 16154495]; S-(1,2-dichlorovinyl)-L-cysteine [PMID 35811015]; Salinomycin [PMID 32822738]; Zinc deficiency [PMID 18316168]; acyclovir [PMID 17174341]; arsenite(3-) [PMID 23974009]; belinostat [PMID 27188386]; benzo[a]pyrene [PMID 20064835, 27901495]; bis(2-ethylhexyl) phthalate [PMID 31163220]; butanal [PMID 26079696]; cannabidiol [PMID 19167098]; cisplatin [PMID 23300844, 27392435, 30871063]; curcumin [PMID 18348204].
IDO1 is affected by decabromodiphenyl ether [PMID 31675489]; dorsomorphin [PMID 27188386]; entinostat [PMID 26272509, 27188386]; gadodiamide [PMID 20959327]; hydrogen peroxide [PMID 36368423]; indolin-2-one [PMID 36368423]; lipopolysaccharide [PMID 20884048, 27783115, 33038329, 35811015]; malathion [PMID 37047231]; medroxyprogesterone acetate [PMID 32781018]; nickel atom [PMID 24768652, 25583101]; nickel sulfate [PMID 16780908]; nitric oxide; ozone [PMID 35430440]; poly(I:C) [PMID 27783115]; quercetin [PMID 15221776]; simvastatin [PMID 20491794]; sulfasalazine [PMID 20884048]; temozolomide [PMID 31758290]; testosterone enanthate [PMID 17440010]; trichostatin A [PMID 24935251]; valproic acid [PMID 25979313]; zearalenone [PMID 36828454]; zoledronic acid [PMID 24714768].